Pathway figure: Analysis of the transcriptome data in Litopenaeus vannamei reveals the immune basis and predicts the hub regulation-genes in response to high-pH stress
Paper: Analysis of the transcriptome data in Litopenaeus vannamei reveals the immune basis and predicts the hub regulation-genes in response to high-pH stress. Wen Huang, et al. PLoS One. 2018;13(12):e0207771. PMC6281221, F5
Possible Homo sapiens genes, matched automatically to the figure's text: ABCC4, TIAM1, PAK1, VAV2, ARAP3, RHOA, VIP, CA1, GIP, RAF1, BDNF, FOS, JUN, GLI1, GLI3, NPY, GHRL, HIP1, AMH, SOX9, PPARA, BAD, RHO, RYR2, CFTR, HCN2, HCN4

Caption: The red boxes framed the most annotated KOs components in the pathway.
